2'-deoxyuridine 5'-triphosphate:oxydized-thioredoxin 2'-oxidoreductase
KEGG reaction R02023

## Equation
dUTP + Thioredoxin disulfide + H2O <=> UTP + Thioredoxin

## Compounds
  H2O (C00001, H2O)
  UTP (C00075, C9H15N2O15P3)
  Thioredoxin (C00342, C10H14N4O4S2R4)
  Thioredoxin disulfide (C00343, C10H12N4O4S2R4)
  dUTP (C00460, C9H15N2O14P3)

## Substrate-product pairs
  Thioredoxin / Thioredoxin disulfide (RC00013)
  UTP / dUTP (RC00613)

## Pathways
  Pyrimidine metabolism (map00240)
  Metabolic pathways (map01100)
  Nucleotide metabolism (map01232)

## Enzymes
  ribonucleoside-triphosphate reductase (thioredoxin) (EC 1.17.4.2)

## Orthologs
  ribonucleotide reductase, class II (nrdJ, K00524)
  ribonucleoside-triphosphate reductase (thioredoxin) (rtpR, K00527)
